Pathway figure: Anoikis in breast cancer
Paper: Distinct mechanisms of cell in breast cancer and their clinical implication. Aodi Li, et al. Cell Biol Toxicol. 2025 Dec 9;42(1). PMC12790538, F3
Candidate Homo sapiens genes, from OCR of the figure and alias matching: FER, PTK6, EGFR, PRP4K, TRAF2, CAT, PFKFB4, ERBB2, BRAF, SRC, PRKCQ, ILK, PEA15, PARVB, NTF3, CAV1, CIT, YAP1, KIF15, CCR7, PDK1, BMF, EPHA2, PTRH2, PHLPP2, BAX, MUC4

Caption: Mechanisms of anoikis in breast cancer. This schematic integrates membrane, cytoplasmic, and mitochondrial cues that shape apoptotic fate. Integrin–ECM engagement (e.g., COLXIII, CEACAM6, SEMA7A) activates FAK/Src/ILK → PI3K–PDK1–AKT and AMPK pathways, promoting survival; modulators (PTP1B, PFKFB4, PARVB, DOC-2) tune these signals. Cadherin/α-/β-catenin complexes link adhesion to intracellular control. RTKs (EGFR/ERBB2) and upstream nodes (RTK/BRAF/PRKCQ/PEA15) drive RAS–RAF–MEK–ERK, which post-transcriptionally regulates BH3-only proteins (BIM, BMF, PUMA) with additional input from Cav-1/Bit1, TDAG51, TrkB/NTF3, and chemokine receptors (CCR7/CXCR4). EGFR/integrin cues also engage TRAF2–IKK–NF-κB, elevating c-FLIP and extrinsic apoptosis resistance. p53 and hypoxia/HIF-1α reshape this landscape by inducing pro-apoptotic genes (PUMA, NOXA, BMF). Convergence occurs at the mitochondria, where the balance between anti-apoptotic Bcl-2/Bcl-xL and pro-apoptotic Bax/BH3-only proteins dictates MOMP and apoptosis resistance
